Category: Nuclear bodies;Nucleoli
Organism: Homo sapiens
Source: HPA subcellular, main location

Members (2):
- CASP8AP2, PRDM5